KLF13 (Kruppel-like factor 13)
Signalling relations curated in SPIKE. Organism: Homo sapiens.

Upstream: MIR372 inhibits (-) KLF13. Luciferase activity assay [Li 2009, PMID 19229866]
Upstream: MIR302D inhibits (-) KLF13. Luciferase activity assay [Li 2009, PMID 19229866]
Interacts with: GATA4 (IP) [PMID 17053787]; ECI2 (Y2H) [PMID 17513757]